4-ethylcatechol
Homo sapiens, Comparative Toxicogenomics Database, MeSH C527200

4-ethylcatechol results in increased expression of mRNA:
- NFE2L2 (PMID 26862668)
